APRT: innate immunity interactions
Curated in InnateDB. Organism: Homo sapiens.

APP interacts with APRT (physical association). protein array, PMID 21832049
IKBKG interacts with APRT (physical association). protein array, PMID 20098747
IL7R interacts with APRT (physical association). anti bait coimmunoprecipitation, CD4-positive helper T cell, PMID 20167604